E3 ubiquitin-protein ligase RNF213
KEGG ortholog K22754
Symbol: RNF213
EC: 2.3.2.27

Diseases
* Moyamoya disease (H01396)

Functional classification
* KEGG Orthology (KO) > Brite Hierarchies > Protein families: genetic information processing > Ubiquitin system
* Enzymes > 2. Transferases > 2.3  Acyltransferases > 2.3.2  Aminoacyltransferases > 2.3.2.27  RING-type E3 ubiquitin transferase
* Ubiquitin system > Ubiquitin ligases (E3) > Single Ring-finger type E3 > Other single Ring-finger type E3

Genes in model organisms
* Homo sapiens (human): RNF213
* Mus musculus (house mouse): Rnf213
* Rattus norvegicus (rat): Rnf213
* Danio rerio (zebrafish): 100537840, rnf213a, rnf213b

References
* Liu W et al. Identification of RNF213 as a susceptibility gene for moyamoya disease and its possible role in vascular development. PLoS One 6:e22542 (2011) doi:10.1371/journal.pone.0022542
